Pathway figure: Musashi2 affecting radiosensitivity of lung cancer by modulating DNA damage repair
Paper: Mechanism of Musashi2 affecting radiosensitivity of lung cancer by modulating DNA damage repair. Hongjin Qu, et al. MedComm (2020). 2024 May;5(5). PMC11032739, F7
Automatic matches of the figure's words to Homo sapiens gene names (unchecked): H2AX, RBM17, ATR

Caption: Scientific hypothesis: when lung cancer cells undergo DNA damage after radiation exposure and emit certain signals, RNA‐binding motif protein 17 (RBM17) may sense these signals, translocate into the nucleus, facilitate the entry of Musashi2 (MSI2), and subsequently interact with ataxia telangiectasia mutated and Rad3‐related kinase (ATR), activating ATR along with checkpoint kinase 1 (CHK1) and other downstream molecules. This activation promotes the DNA damage response pathway, facilitating DNA damage repair. When DNA damage repair is completed, MSI2 and RBM17 receive certain signals, dissociate from ATR, and exit the nucleus to return to the initial state
